fumitremorgin A biosynthesis

Organisms with evidence: Aspergillus fumigatus, Aspergillus fischeri
Source: MetaCyc
The source copy stores no step order; order and directions below are inferred from shared metabolites.

Reaction steps:
1. fumitremorgin C + 2 reduced [NADPH-hemoprotein reductase] + 2 oxygen => 12α,13α-dihydroxyfumitremorgin C + 2 oxidized [NADPH-hemoprotein reductase] + 2 H2O (EC 1.14.14.119; RXN-14414)
   enzyme: fumitremorgin C monooxygenase [Aspergillus fumigatus], encoded by ftmG (B9WZX6)
2. prenyl diphosphate + 12α,13α-dihydroxyfumitremorgin C => diphosphate + fumitremorgin B (EC 2.5.1.110; RXN-14420)
   enzyme: 12α,13α-dihydroxyfumitremorgin C prenyltransferase [Aspergillus fumigatus], encoded by ftmH (B9WZX7)
3. fumitremorgin B + 2-oxoglutarate + 2 oxygen + L-ascorbate => verruculogen + succinate + CO2 + H2O + L-dehydro-ascorbate (EC 1.14.11.38; RXN-14407)
   enzyme: verruculogen synthase [Aspergillus fumigatus], encoded by ftmF (AFUA_8G00230)
4. prenyl diphosphate + verruculogen => fumitremorgin A + diphosphate (EC 2.5.1.107; RXN-14421)
   enzyme: verruculogen O-prenyltransferase [Neosartorya fischeri], encoded by ftmPT3 (NFIA_093400)

Genes (4): ftmG, ftmH, ftmF, ftmPT3

Identifier: PWY-7526
Pathway class: Alkaloid Biosynthesis
Part of: superpathway of fumitremorgin biosynthesis
Expected taxonomic range: Aspergillaceae; Fungi
